Organism: Dothistroma septosporum NZE10
Core enzymes: NR-PKS

Genes, in cluster order
- pksA (DOTSEDRAFT_192192; EME39092.1; 2399 aa, -): polyketide synthase PksA
- cypX (DOTSEDRAFT_139960; EME38861.1; 511 aa, +): cytochrome P450 monooxygenase CypC
- avfA (DOTSEDRAFT_75546; EME38862.1; 284 aa, +): short-chain dehydrogenase/reductase AvfA
- epoA (DOTSEDRAFT_57187; EME38863.1; 420 aa, -): epoxide hydrolase EpoA
- moxY (DOTSEDRAFT_75547; EME38864.1; 626 aa, +): FAD-dependent monooxygenase MoxY

References: PMID 23209441, doi:10.1371/journal.pgen.1003088

The cluster makes dothistromin (FunBGCs FBGC00585).